Phenylalanine--tRNA ligase

Organism: Homo sapiens

Subunits:
Phenylalanine--tRNA ligase alpha subunit (FARSA, UniProt Q9Y285), 2 copies, EC 6.1.1.20
Phenylalanine--tRNA ligase beta subunit (FARSB, UniProt Q9NSD9), 2 copies, EC 6.1.1.20

Reactions catalysed:
Adenosine triphosphate + L-Phenylalanine + tRNA(Phe) => Adenosine monophosphate + Pyrophosphate + L-Phenylalanyl-tRNA(Phe)